C1b-C4a:*-*:C2b+O1a-C2b+O4a; C1b-C4a:*-*:C2c+O1a-C2c+O4a
KEGG reaction class RC02346 (atom-type changes at the reaction centre, the different atoms and the matched atoms)

Substrate-product pairs
- (6E)-8-Hydroxygeraniol / (6E)-8-Oxogeranial

Reactions
- (6E)-8-Hydroxygeraniol + 2 NADP+ <=> (6E)-8-Oxogeranial + 2 NADPH + 2 H+ (R08499)

Pathways
- Monoterpenoid biosynthesis (rn00902)
- Metabolic pathways (rn01100)
- Biosynthesis of secondary metabolites (rn01110)

Orthologs
- 8-hydroxygeraniol dehydrogenase [EC:1.1.1.324] (K23232)
